MNXR106745: L-arginine:beta-alanine ligase (ADP-forming)

Reaction: beta-alanine + ATP + L-arginine = H(+) + ADP + beta-alanyl-L-arginine + phosphate
Mass and charge balanced.
Compounds:
- beta-alanine (MNXM144; chebi:57966), C3H7NO2, charge 0, SMILES [NH3+]CCC(=O)[O-]
- ATP (MNXM3; chebi:30616), C10H12N5O13P3, charge -4, SMILES NC1=NC=NC2=C1N=CN2[C@@H]1O[C@H](COP(=O)([O-])OP(=O)([O-])OP(=O)([O-])[O-])[C@@H](O)[C@H]1O
- L-arginine (MNXM739527; chebi:32682), C6H15N4O2, charge 1, SMILES NC(=[NH2+])NCCC[C@H]([NH3+])C(=O)[O-]
- H(+) (MNXM1; mnx:PROTON), H, charge 1, SMILES [H+]
- ADP (MNXM40333; chebi:456216), C10H12N5O10P2, charge -3, SMILES NC1=NC=NC2=C1N=CN2[C@@H]1O[C@H](COP(=O)([O-])OP(=O)([O-])[O-])[C@@H](O)[C@H]1O
- beta-alanyl-L-arginine (MNXM7111; chebi:143157), C9H20N5O3, charge 1, SMILES NC(=[NH2+])NCCC[C@H](NC(=O)CC[NH3+])C(=O)[O-]
- phosphate (MNXM9; chebi:43474), HO4P, charge -2, SMILES [H]OP(=O)([O-])[O-]
EC numbers: 6.3.2.11 (carnosine synthase)

The same reaction in each source database:
- KEGG R00912 (L-arginine:beta-alanine ligase (ADP-forming)): ATP + L-Arginine + beta-Alanine <=> ADP + Orthophosphate + beta-Alanyl-L-arginine
- Rhea 59592: beta-alanine + L-arginine + ATP = beta-alanyl-L-arginine + ADP + phosphate + H(+)
- ModelSEED rxn39276 (L-arginine:beta-alanine ligase (ADP-forming)): ATP + L-Arginine + beta-Alanine = ADP + Phosphate + H+ + beta-Alanyl-L-arginine
